Curated chemical-gene interactions, Comparative Toxicogenomics Database
Organism: Mus musculus

The compound results in increased expression of mRNA:
- Abcb11, Abcc2, Cyp27a1, Cyp7a1, Cyp8b1, Nr1h5 (PMID 28392238)
- Ahr, Arnt, Nup62 (PMID 32721735)
- Abcb1a, Abcb1b (PMID 15710169)
- Adipoq, Retn (PMID 21044676)
- Arx, Gck (PMID 36674557)
- Dmp1, Orm1 (PMID 19000923)
- Rxra, Rxrb (PMID 26563996)
- Abcc8 (PMID 35457000)
- Nr1i3 (PMID 16929008)

The compound results in decreased expression of mRNA:
- Fgf15, Slc10a2, Slc51a, Slc51b (PMID 28392238)
- Il1b, Nos2, Tnf (PMID 12007859)
- Ins2, Mafa (PMID 35457000)
- Map1lc3b (PMID 32721735)
- Slc2a1 (PMID 36674557)

The compound results in increased expression of protein:
- Ahr, Map1lc3a, Nr1i3, Nup62 (PMID 32721735)
- Fasn, Scd1 (PMID 28397872)
- Rxra, Rxrb (PMID 26563996)

The compound results in increased secretion of protein:
- Adipoq, Lep, Retn (PMID 21044676)
- Ins1 (PMID 34225579)

The compound affects the expression of mRNA:
- Becn1, Map1lc3a (PMID 32721735)

The compound results in increased activity of protein:
- Casp3 (PMID 26563996)
- Nr1i3 (PMID 19746742)

The compound results in decreased secretion of protein:
- Il1b (PMID 37236336)

Interactions in context:
- [Dietary Fats co-treated with the compound] results in decreased expression of ACACA mRNA (PMID 25541407)
- [Dietary Fats co-treated with the compound] results in increased expression of ACOX1 mRNA (PMID 25541407)
- [Dietary Fats co-treated with the compound] results in decreased expression of ADIPOQ protein (PMID 25541407)
- AHR protein affects the susceptibility to the compound (PMID 32721735)
- the compound promotes the reaction [IL4 protein results in increased expression of ARG1 mRNA] (PMID 26748080)
- the compound promotes the reaction [[Lipopolysaccharides co-treated with IFNG protein] results in decreased expression of ARG1 mRNA] (PMID 26748080)
- ATG7 protein affects the reaction [the compound results in increased activity of CASP3 protein] (PMID 32721735)
- BECN1 protein affects the reaction [the compound results in increased activity of CASP3 protein] (PMID 32721735)
- diazepinylbenzoic acid inhibits the reaction [the compound results in increased activity of CASP3 protein] (PMID 26563996)
- ethyl (5-(diethylglycyl)-10,11-dihydro-5H-dibenzo(b,f)azepin-3-yl)carbamate inhibits the reaction [the compound results in increased activity of CASP3 protein] (PMID 32721735)
- RXRA mRNA promotes the reaction [the compound results in increased activity of CASP3 protein] (PMID 26563996)
- RXRB mRNA promotes the reaction [the compound results in increased activity of CASP3 protein] (PMID 26563996)
- the compound inhibits the reaction [Dietary Fats results in increased expression of CD36 mRNA] (PMID 25541407)
- [diethyl phthalate co-treated with Dibutyl Phthalate co-treated with butylbenzyl phthalate co-treated with diisodecyl phthalate co-treated with bis(2-propylheptyl)phthalate co-treated with bisphenol A co-treated with 3,5,6-trichloro-2-pyridinol co-treated with 3-phenoxybenzoic acid co-treated with the compound] results in increased expression of CRH mRNA (PMID 32518293)
- [diethyl phthalate co-treated with Dibutyl Phthalate co-treated with butylbenzyl phthalate co-treated with diisodecyl phthalate co-treated with bis(2-propylheptyl)phthalate co-treated with bisphenol A co-treated with 3,5,6-trichloro-2-pyridinol co-treated with 3-phenoxybenzoic acid co-treated with the compound] results in decreased expression of CRHR1 mRNA (PMID 32518293)
- [diethyl phthalate co-treated with Dibutyl Phthalate co-treated with butylbenzyl phthalate co-treated with diisodecyl phthalate co-treated with bis(2-propylheptyl)phthalate co-treated with bisphenol A co-treated with 3,5,6-trichloro-2-pyridinol co-treated with 3-phenoxybenzoic acid co-treated with the compound] results in decreased expression of CYP11A1 mRNA (PMID 32518293)
- [diethyl phthalate co-treated with Dibutyl Phthalate co-treated with butylbenzyl phthalate co-treated with diisodecyl phthalate co-treated with bis(2-propylheptyl)phthalate co-treated with bisphenol A co-treated with 3,5,6-trichloro-2-pyridinol co-treated with 3-phenoxybenzoic acid co-treated with the compound] results in decreased expression of CYP11B1 mRNA (PMID 32518293)
- the compound inhibits the reaction [DAT protein results in increased uptake of Dopamine] (PMID 18533268)
- [the compound co-treated with beta-hexachlorocyclohexane] results in increased expression of ESR1 mRNA (PMID 16758953)
- [diethyl phthalate co-treated with Dibutyl Phthalate co-treated with butylbenzyl phthalate co-treated with diisodecyl phthalate co-treated with bis(2-propylheptyl)phthalate co-treated with bisphenol A co-treated with 3,5,6-trichloro-2-pyridinol co-treated with 3-phenoxybenzoic acid co-treated with the compound] results in increased expression of ESR2 mRNA (PMID 32518293)
- [Dietary Fats co-treated with the compound] results in decreased expression of FASN mRNA (PMID 25541407)
- [diethyl phthalate co-treated with Dibutyl Phthalate co-treated with butylbenzyl phthalate co-treated with diisodecyl phthalate co-treated with bis(2-propylheptyl)phthalate co-treated with bisphenol A co-treated with 3,5,6-trichloro-2-pyridinol co-treated with 3-phenoxybenzoic acid co-treated with the compound] results in increased expression of FKBP5 mRNA (PMID 32518293)
- [the compound co-treated with beta-hexachlorocyclohexane] results in increased expression of GNRH1 mRNA (PMID 16758953)
- [diethyl phthalate co-treated with Dibutyl Phthalate co-treated with butylbenzyl phthalate co-treated with diisodecyl phthalate co-treated with bis(2-propylheptyl)phthalate co-treated with bisphenol A co-treated with 3,5,6-trichloro-2-pyridinol co-treated with 3-phenoxybenzoic acid co-treated with the compound] results in decreased expression of GRIN2B mRNA (PMID 32518293)
- [diethyl phthalate co-treated with Dibutyl Phthalate co-treated with butylbenzyl phthalate co-treated with diisodecyl phthalate co-treated with bis(2-propylheptyl)phthalate co-treated with bisphenol A co-treated with 3,5,6-trichloro-2-pyridinol co-treated with 3-phenoxybenzoic acid co-treated with the compound] affects the expression of HTR1A mRNA (PMID 32518293)
- [diethyl phthalate co-treated with Dibutyl Phthalate co-treated with butylbenzyl phthalate co-treated with diisodecyl phthalate co-treated with bis(2-propylheptyl)phthalate co-treated with bisphenol A co-treated with 3,5,6-trichloro-2-pyridinol co-treated with 3-phenoxybenzoic acid co-treated with the compound] results in increased expression of HTR2A mRNA (PMID 32518293)
- the compound inhibits the reaction [[Lipopolysaccharides co-treated with IFNG protein] results in increased expression of NOS2 mRNA] (PMID 26748080)
- the compound inhibits the reaction [[Lipopolysaccharides co-treated with IFNG protein] results in increased expression of PTGS2 mRNA] (PMID 26748080)
- [Glucose co-treated with the compound] results in increased secretion of INS1 protein (PMID 34225579)
- [diethyl phthalate co-treated with Dibutyl Phthalate co-treated with butylbenzyl phthalate co-treated with diisodecyl phthalate co-treated with bis(2-propylheptyl)phthalate co-treated with bisphenol A co-treated with 3,5,6-trichloro-2-pyridinol co-treated with 3-phenoxybenzoic acid co-treated with the compound] results in decreased expression of MC2R mRNA (PMID 32518293)
- the compound inhibits the reaction [Androstenols results in decreased activity of NR1I3 protein] (PMID 19746742)
- NR1I3 protein affects the susceptibility to the compound (PMID 32721735)
- [diethyl phthalate co-treated with Dibutyl Phthalate co-treated with butylbenzyl phthalate co-treated with diisodecyl phthalate co-treated with bis(2-propylheptyl)phthalate co-treated with bisphenol A co-treated with 3,5,6-trichloro-2-pyridinol co-treated with 3-phenoxybenzoic acid co-treated with the compound] affects the expression of NR3C1 mRNA (PMID 32518293)
- [diethyl phthalate co-treated with Dibutyl Phthalate co-treated with butylbenzyl phthalate co-treated with diisodecyl phthalate co-treated with bis(2-propylheptyl)phthalate co-treated with bisphenol A co-treated with 3,5,6-trichloro-2-pyridinol co-treated with 3-phenoxybenzoic acid co-treated with the compound] results in decreased expression of NR3C2 mRNA (PMID 32518293)
- [diethyl phthalate co-treated with Dibutyl Phthalate co-treated with butylbenzyl phthalate co-treated with diisodecyl phthalate co-treated with bis(2-propylheptyl)phthalate co-treated with bisphenol A co-treated with 3,5,6-trichloro-2-pyridinol co-treated with 3-phenoxybenzoic acid co-treated with the compound] results in increased expression of OXT mRNA (PMID 32518293)
- [diethyl phthalate co-treated with Dibutyl Phthalate co-treated with butylbenzyl phthalate co-treated with diisodecyl phthalate co-treated with bis(2-propylheptyl)phthalate co-treated with bisphenol A co-treated with 3,5,6-trichloro-2-pyridinol co-treated with 3-phenoxybenzoic acid co-treated with the compound] results in increased expression of OXTR mRNA (PMID 32518293)
- [the compound co-treated with beta-hexachlorocyclohexane] results in decreased expression of POMC mRNA (PMID 16758953)
- [Dietary Fats co-treated with the compound] results in decreased expression of SCD1 mRNA (PMID 25541407)
- the compound inhibits the reaction [Dietary Fats results in decreased expression of SLC2A4 mRNA] (PMID 25541407)
- the compound inhibits the reaction [Hydrocortisone results in increased expression of TSC22D3 mRNA] (PMID 26647222)

Effects on cell and tissue processes:
- the compound results in increased aminopeptidase activity, in Insulin-Secreting Cells, Cell Line, Tumor (PMID 34225579)
- Glucose inhibits the reaction [the compound results in increased aminopeptidase activity], in Insulin-Secreting Cells, Cell Line, Tumor (PMID 34225579)
- AHR protein affects the reaction [the compound results in increased autophagosome assembly], in Embryo, Mammalian, Neocortex, Cells, Cultured (PMID 32721735)
- the compound results in increased autophagosome assembly, in Embryo, Mammalian, Neocortex, Cells, Cultured (PMID 32721735)
- NR1I3 protein affects the reaction [the compound results in increased autophagosome assembly], in Embryo, Mammalian, Neocortex, Cells, Cultured (PMID 32721735)
- the compound affects bile acid metabolic process, in Feces (PMID 28392238)
- [the compound affects bile acid metabolic process] which results in decreased abundance of Chenodeoxycholic Acid, in Gallbladder (PMID 28392238)
- [the compound affects bile acid metabolic process] which results in decreased abundance of muricholic acid, in Gallbladder (PMID 28392238)
- [the compound affects bile acid metabolic process] which results in decreased abundance of tauromuricholic acid, in Gallbladder (PMID 28392238)
- [the compound affects bile acid metabolic process] which results in decreased abundance of Ursodeoxycholic Acid, in Gallbladder (PMID 28392238)
- [the compound affects bile acid metabolic process] which results in increased abundance of Deoxycholic Acid, in Gallbladder (PMID 28392238)
- [the compound affects bile acid metabolic process] which results in increased abundance of Glycocholic Acid, in Gallbladder (PMID 28392238)
- [the compound affects bile acid metabolic process] which results in increased abundance of Glycodeoxycholic Acid, in Gallbladder (PMID 28392238)
- [the compound affects bile acid metabolic process] which results in increased abundance of glycoursodeoxycholic acid, in Gallbladder (PMID 28392238)
- [the compound affects bile acid metabolic process] which results in increased abundance of Taurochenodeoxycholic Acid, in Gallbladder (PMID 28392238)
- [the compound affects bile acid metabolic process] which results in increased abundance of Taurodeoxycholic Acid, in Gallbladder (PMID 28392238)
- [the compound affects bile acid metabolic process] which results in increased abundance of Taurolithocholic Acid, in Gallbladder (PMID 28392238)
- Dopamine inhibits the reaction [[methylmercuric chloride co-treated with the compound co-treated with beta-hexachlorocyclohexane co-treated with Hexachlorobenzene co-treated with 2,2',3',4,4',5-hexachlorobiphenyl co-treated with 2,4,5,2',4',5'-hexachlorobiphenyl] results in increased cell death], in Cerebral Cortex, Neurons, Cells, Cultured (PMID 30075218)
- [methylmercuric chloride co-treated with the compound co-treated with beta-hexachlorocyclohexane co-treated with Hexachlorobenzene co-treated with 2,2',3',4,4',5-hexachlorobiphenyl co-treated with 2,4,5,2',4',5'-hexachlorobiphenyl] results in increased cell death, in Cerebral Cortex, Neurons, Cells, Cultured (PMID 30075218)
- the compound affects cellular metabolic process, in Pancreas, Cell Line, Tumor (PMID 36613676)
- the compound results in decreased cellular metabolic process, in Pancreas, Glucagon-Secreting Cells, Cell Line, Tumor (PMID 36674557)
- the compound results in decreased cellular metabolic process, in Insulin-Secreting Cells, Cell Line, Tumor (PMID 35457000)
- the compound results in increased DNA hypomethylation, in Hippocampus, Neurons, Cells, Cultured (PMID 26563996)
- the compound affects glucagon secretion, in Pancreas, Cell Line, Tumor (PMID 36613676)
- [the compound affects glucagon secretion] which results in decreased secretion of Glucagon, in Pancreas, Cell Line, Tumor (PMID 36613676)
- [Glucose co-treated with the compound] affects glucagon secretion, in Pancreas, Glucagon-Secreting Cells, Cell Line, Tumor (PMID 36674557)
- 2-methyl-2H-pyrazole-3-carboxylic acid (2-methyl-4-o-tolylazophenyl)amide inhibits the reaction [the compound results in increased lactate dehydrogenase activity], in Embryo, Mammalian, Neocortex, Cells, Cultured (PMID 32721735)
- alpha-naphthoflavone inhibits the reaction [the compound results in increased lactate dehydrogenase activity], in Embryo, Mammalian, Neocortex, Cells, Cultured (PMID 32721735)
- ATG7 protein affects the reaction [the compound results in increased lactate dehydrogenase activity], in Embryo, Mammalian, Neocortex, Cells, Cultured (PMID 32721735)
- BECN1 protein affects the reaction [the compound results in increased lactate dehydrogenase activity], in Embryo, Mammalian, Neocortex, Cells, Cultured (PMID 32721735)
- the compound results in increased lactate dehydrogenase activity, in Embryo, Mammalian, Neocortex, Cells, Cultured (PMID 32721735)
- ethyl (5-(diethylglycyl)-10,11-dihydro-5H-dibenzo(b,f)azepin-3-yl)carbamate inhibits the reaction [the compound results in increased lactate dehydrogenase activity], in Embryo, Mammalian, Neocortex, Cells, Cultured (PMID 32721735)
- the compound results in increased lipid droplet formation, in Liver (PMID 28397872)
- the compound affects macrophage homeostasis, in Adipose Tissue, Macrophages (PMID 26748080)
- the compound affects macrophage proliferation, in Adipose Tissue, Macrophages (PMID 26748080)
- the compound results in increased negative regulation of nitric oxide biosynthetic process, in Bone Marrow, Macrophages (PMID 37236336)
- diazepinylbenzoic acid inhibits the reaction [the compound results in increased nuclear fragmentation involved in apoptotic nuclear change], in Hippocampus, Neurons, Cells, Cultured (PMID 26563996)
- the compound results in increased nuclear fragmentation involved in apoptotic nuclear change, in Hippocampus, Neurons, Cells, Cultured (PMID 26563996)
- diazepinylbenzoic acid inhibits the reaction [the compound results in increased positive regulation of cell death], in Hippocampus, Neurons, Cells, Cultured (PMID 26563996)
- the compound results in increased positive regulation of cell death, in Neocortex, Neurons, Cells, Cultured (PMID 26563996)
- the compound results in increased positive regulation of cell death, in Cerebellum, Neurons, Cells, Cultured (PMID 26563996)
- RXRA mRNA promotes the reaction [the compound results in increased positive regulation of cell death], in Hippocampus, Neurons, Cells, Cultured (PMID 26563996)
- RXRB mRNA promotes the reaction [the compound results in increased positive regulation of cell death], in Hippocampus, Neurons, Cells, Cultured (PMID 26563996)
- [diethyl phthalate co-treated with Dibutyl Phthalate co-treated with butylbenzyl phthalate co-treated with diisodecyl phthalate co-treated with bis(2-propylheptyl)phthalate co-treated with bisphenol A co-treated with 3,5,6-trichloro-2-pyridinol co-treated with 3-phenoxybenzoic acid co-treated with the compound] results in increased positive regulation of locomotion involved in locomotory behavior (PMID 32518293)
- the compound results in increased positive regulation of monocyte extravasation, in Adipose Tissue, Macrophages (PMID 26748080)
- [diethyl phthalate co-treated with Dibutyl Phthalate co-treated with butylbenzyl phthalate co-treated with diisodecyl phthalate co-treated with bis(2-propylheptyl)phthalate co-treated with bisphenol A co-treated with 3,5,6-trichloro-2-pyridinol co-treated with 3-phenoxybenzoic acid co-treated with the compound] results in increased positive regulation of organ growth, in Adrenal Glands (PMID 32518293)
- the compound inhibits the reaction [[Lipopolysaccharides co-treated with IFNG protein] results in increased positive regulation of prostaglandin secretion involved in immune response], in Macrophages, Cell Line (PMID 26748080)
- the compound inhibits the reaction [Lipopolysaccharides results in increased positive regulation of prostaglandin secretion involved in immune response], in Macrophages, Cell Line (PMID 26748080)
- the compound results in increased positive regulation of reactive oxygen species biosynthetic process, in Bone Marrow, Macrophages (PMID 37236336)
- the compound results in increased positive regulation of retinoic acid receptor signaling pathway, in Neurons, Cells, Cultured (PMID 26563996)
- [the compound results in increased positive regulation of retinoic acid receptor signaling pathway] which results in increased activity of RXRA protein, in Neurons, Cells, Cultured (PMID 26563996)
- [the compound results in increased positive regulation of retinoic acid receptor signaling pathway] which results in increased activity of RXRB protein, in Neurons, Cells, Cultured (PMID 26563996)
- the compound affects regulation of development of symbiont in host, in Feces (PMID 28392238)
- the compound affects regulation of fatty acid metabolic process, in Liver (PMID 28397872)
- [the compound affects regulation of fatty acid metabolic process] which results in increased abundance of 11-octadecenoic acid, in Liver (PMID 28397872)
- [diethyl phthalate co-treated with Dibutyl Phthalate co-treated with butylbenzyl phthalate co-treated with diisodecyl phthalate co-treated with bis(2-propylheptyl)phthalate co-treated with bisphenol A co-treated with 3,5,6-trichloro-2-pyridinol co-treated with 3-phenoxybenzoic acid co-treated with the compound] results in decreased social behavior (PMID 32518293)
- [diethyl phthalate co-treated with Dibutyl Phthalate co-treated with butylbenzyl phthalate co-treated with diisodecyl phthalate co-treated with bis(2-propylheptyl)phthalate co-treated with bisphenol A co-treated with 3,5,6-trichloro-2-pyridinol co-treated with 3-phenoxybenzoic acid co-treated with the compound] affects swimming behavior (PMID 32518293)

Compound: Dichlorodiphenyl Dichloroethylene (MeSH D003633)
